Functional roles, each with the reactions it catalyses.

Aromatic-amino-acid aminotransferase (EC 2.6.1.57)
  2-Oxoglutarate + L-Phenylalanine <=> L-Glutamate + Phenylpyruvate (rxn00493)
Biosynthetic Aromatic amino acid aminotransferase alpha (EC 2.6.1.57)
  2-Oxoglutarate + L-Phenylalanine <=> L-Glutamate + Phenylpyruvate (rxn00493)
  2-Oxoglutarate + L-Tyrosine <=> L-Glutamate + p-hydroxyphenylpyruvate (rxn00527)
  Oxaloacetate + Pretyrosine <=> L-Aspartate + Prephenate (rxn01270)
Biosynthetic Aromatic amino acid aminotransferase beta (EC 2.6.1.57)
  2-Oxoglutarate + L-Phenylalanine <=> L-Glutamate + Phenylpyruvate (rxn00493)
  2-Oxoglutarate + L-Tyrosine <=> L-Glutamate + p-hydroxyphenylpyruvate (rxn00527)
  Oxaloacetate + Pretyrosine <=> L-Aspartate + Prephenate (rxn01270)
  2-Oxoglutarate + L-histidinol-phosphate <=> L-Glutamate + imidazole acetol-phosphate (rxn02320)
Histidinol-phosphate aminotransferase (EC 2.6.1.9)
  2-Oxoglutarate + L-Phenylalanine <=> L-Glutamate + Phenylpyruvate (rxn00493)
  2-Oxoglutarate + L-Tyrosine <=> L-Glutamate + p-hydroxyphenylpyruvate (rxn00527)
  2-Oxoglutarate + L-histidinol-phosphate <=> L-Glutamate + imidazole acetol-phosphate (rxn02320)
Periplasmic aromatic amino acid aminotransferase beta precursor (EC 2.6.1.57)
  2-Oxoglutarate + L-Phenylalanine <=> L-Glutamate + Phenylpyruvate (rxn00493)
  Oxaloacetate + Pretyrosine <=> L-Aspartate + Prephenate (rxn01270)
Aspartate aminotransferase (EC 2.6.1.1)
  2-Oxoglutarate + L-Aspartate <=> L-Glutamate + Oxaloacetate (rxn00260)
  2-Oxoglutarate + L-Tyrosine <=> L-Glutamate + p-hydroxyphenylpyruvate (rxn00527)
  2-Oxoglutarate + 4-Hydroxy-L-glutamate <=> L-Glutamate + 4-Hydroxy-2-oxoglutarate (rxn02339)
Branched-chain amino acid aminotransferase (EC 2.6.1.42)
  2-Oxoglutarate + L-Leucine <=> L-Glutamate + 4MOP (rxn00806)
  2-Oxoglutarate + L-Valine <=> L-Glutamate + 3-Methyl-2-oxobutanoate (rxn00903)
  2-Oxoglutarate + L-Isoleucine <=> L-Glutamate + 3MOP (rxn01575)
Phosphoserine aminotransferase (EC 2.6.1.52)
  2-Oxoglutarate + phosphoserine <=> L-Glutamate + 3-Phosphonooxypyruvate (rxn02914)
  2-Oxoglutarate + 4-(Phosphonooxy)-threonine <=> L-Glutamate + 2-Oxo-3-hydroxy-4-phosphobutanoate (rxn03445)
D-alanine aminotransferase (EC 2.6.1.21)
  2-Oxoglutarate + D-Alanine <=> Pyruvate + D-Glutamate (rxn00849)

The SEED subsystem above is Aminotransferases:Aromatic Pathway and More, A work in progress.
Class: Amino Acids and Derivatives > Aromatic amino acids and derivatives